N-ACETYL-D-GLUCOSAMINE-16-BIS-P (cpd37247) in ModelSEED biochemistry

formula C8H13NO12P2, charge -4; SMILES CC(=O)N[C@H]1C(OP(=O)([O-])[O-])O[C@H](COP(=O)([O-])[O-])[C@@H](O)[C@@H]1O; InChIKey WBYIPZVSBSKNQR-RTRLPJTCSA-J

Synonyms: N-acetyl-D-glucosamine 1,6-bisphosphate; N-acetyl-D-glucosamine-1,6-P2; N-acetyl-D-glucosamine-1,6-diphosphate

MetaCyc N-ACETYL-D-GLUCOSAMINE-16-BIS-P

Formed in:
- N-Acetyl-D-glucosamine 6-phosphate + [Pyruvate kinase] phosphate <=> Myosin light chain + N-ACETYL-D-GLUCOSAMINE-16-BIS-P (rxn40609)
Consumed in:
- Myosin light chain + N-ACETYL-D-GLUCOSAMINE-16-BIS-P <=> [Pyruvate kinase] phosphate + N-Acetyl-alpha-D-glucosamine 1-phosphate (rxn43728)